nimT
Escherichia coli K-12 MG1655, RegulonDB 14.5

Location: 1875673-1876854, forward strand
Promoter sequences: the transcription start is the capital letter

Genes in order:
1. nimT (b1791): 2-nitroimidazole exporter

Transcription units:
- nimT, from promoter nimTp, start -16 from nimT, sequence atttgtcattttagcttgattcaacataacaataaaaacggtaaggtacagcctcgtttgTaacaatgagaagcatatgac; repressed by NimR. Weak evidence.
